Reaction: 3-amino-4-hydroxybenzoate,NADPH:oxygen oxidoreductase (2-hydroxylating)
KEGG reaction R12912

## Equation
3-Amino-4-hydroxybenzoate + NADPH + H+ + Oxygen <=> 3-Amino-2,4-dihydroxybenzoate + NADP+ + H2O

## Compounds
H2O (C00001, H2O)
NADPH (C00005, C21H30N7O17P3)
NADP+ (C00006, C21H29N7O17P3)
Oxygen (C00007, O2)
H+ (C00080, H)
3-Amino-4-hydroxybenzoate (C12115, C7H7NO3)
3-Amino-2,4-dihydroxybenzoate (C22455, C7H7NO4)

## Pathways
Biosynthesis of various antibiotics (map00998)
Metabolic pathways (map01100)
Biosynthesis of secondary metabolites (map01110)

## Modules
Cremeomycin biosynthesis, aspartate/3,4-AHBA => cremeomycin (M00951)

## Enzymes
3-amino-4-hydroxybenzoate 2-monooxygenase (EC 1.14.13.249)

## Orthologs
3-amino-4-hydroxybenzoate 2-monooxygenase (creL, ptmB3, K25563)

## Cross-references
RHEA: 68995
